RHEA:45424: N-hexadecanoyl-1,2-di-(9Z-octadecenoyl)-sn-glycero-3-phosphoethanolamine + H2O = N-hexadecanoyl-1-(9Z-octadecenoyl)-sn-glycero-3-phosphoethanolamine + (9Z)-octadecenoate + H(+)

Left side:
- N-hexadecanoyl-1,2-di-(9Z-octadecenoyl)-sn-glycero-3-phosphoethanolamine [N-palmitoyl-1,2-dioleoyl-sn-glycero-3-phosphoethanolamine(1−)]: CHEBI:78097; formula C57H107NO9P, charge -1; SMILES CCCCCCCC/C=C\CCCCCCCC(=O)OC[C@H](COP(=O)([O-])OCCNC(=O)CCCCCCCCCCCCCCC)OC(=O)CCCCCCC/C=C\CCCCCCCC
- H2O [water]: CHEBI:15377; formula H2O, charge 0; SMILES O
Right side:
- N-hexadecanoyl-1-(9Z-octadecenoyl)-sn-glycero-3-phosphoethanolamine [N-palmitoyl-1-oleoyl-sn-glycero-3-phosphoethanolamine(1−)]: CHEBI:85217; formula C39H75NO8P, charge -1; SMILES CCCCCCCC/C=C\CCCCCCCC(=O)OC[C@@H](O)COP(=O)([O-])OCCNC(=O)CCCCCCCCCCCCCCC
- (9Z)-octadecenoate [oleate]: CHEBI:30823; formula C18H33O2, charge -1; SMILES CCCCCCCC/C=C\CCCCCCCC(=O)[O-]
- H(+) [hydron]: CHEBI:15378; formula H, charge 1; SMILES [H+]
Reaction SMILES (left to right): CCCCCCCC/C=C\CCCCCCCC(=O)OC[C@H](COP(=O)([O-])OCCNC(=O)CCCCCCCCCCCCCCC)OC(=O)CCCCCCC/C=C\CCCCCCCC.[H]O[H]>>CCCCCCCC/C=C\CCCCCCCC(=O)OC[C@@H](O)COP(=O)([O-])OCCNC(=O)CCCCCCCCCCCCCCC.CCCCCCCC/C=C\CCCCCCCC(=O)[O-].[H+]
Status: approved, chemically balanced.
Specific form of: an N-acyl-1,2-diacyl-sn-glycero-3-phosphoethanolamine + H2O = N,1-diacyl-sn-glycero-3-phosphoethanolamine + a fatty acid + H(+) (RHEA:45460)

Enzymes curated in Swiss-Prot (22 proteins, 10 organisms):
- Homo sapiens (Human): PLA2G1B, Phospholipase A2 (P04054; physiological direction left-to-right; by similarity); PLA2G2A, Phospholipase A2, membrane associated (P14555; physiological direction left-to-right; experimental; PMID:14998370); PLA2G5, Phospholipase A2 group V (P39877; physiological direction left-to-right; experimental; PMID:14998370); ABHD4, (Lyso)-N-acylphosphatidylethanolamine lipase (Q8TB40; physiological direction left-to-right; by similarity)
- Mus musculus (Mouse): Pla2g2a, Phospholipase A2, membrane associated (P31482; physiological direction left-to-right; by similarity); Pla2g5, Phospholipase A2 group V (P97391; physiological direction left-to-right; by similarity); Abhd4, (Lyso)-N-acylphosphatidylethanolamine lipase (Q8VD66; physiological direction left-to-right; experimental; PMID:16818490); Pla2g1b, Phospholipase A2 (Q9Z0Y2; physiological direction left-to-right; by similarity)
- Rattus norvegicus (Rat): Pla2g1b, Phospholipase A2 (P04055; physiological direction left-to-right; experimental; PMID:14998370); Pla2g2a, Phospholipase A2, membrane associated (P14423; physiological direction left-to-right; by similarity); Pla2g5, Phospholipase A2 group V (P51433; physiological direction left-to-right; by similarity)
- Bos taurus (Bovine): PLA2G1B, Phospholipase A2 (P00593; physiological direction left-to-right; by similarity); PLA2G2A, Phospholipase A2, membrane associated (Q56JZ2; physiological direction left-to-right; by similarity); ABHD4, (Lyso)-N-acylphosphatidylethanolamine lipase (Q5EA59; physiological direction left-to-right; by similarity)
- Canis lupus familiaris (Dog) (Canis familiaris): PLA2G1B, Phospholipase A2 (P06596; physiological direction left-to-right; by similarity)
- Cavia porcellus (Guinea pig): PLA2G1B, Phospholipase A2 (P43434; physiological direction left-to-right; by similarity); PLA2G2A, Phospholipase A2, membrane associated (P47711; physiological direction left-to-right; by similarity)
- Equus caballus (Horse): PLA2G1B, Phospholipase A2 (P00594; physiological direction left-to-right; by similarity)
- Oryctolagus cuniculus (Rabbit): PLA2G2A, Phospholipase A2, membrane associated (P14422; physiological direction left-to-right; by similarity); PLA2G1B, Phospholipase A2 (Q7M334; physiological direction left-to-right; by similarity)
- Ovis aries (Sheep): PLA2G1B, Phospholipase A2 (P14419; physiological direction left-to-right; by similarity)
- Sus scrofa (Pig): PLA2G1B, Phospholipase A2, major isoenzyme (P00592; physiological direction left-to-right; by similarity)

Literature: PMID:16818490, PMID:14998370
